Organism: Citrobacter koseri (strain ATCC BAA-895 / CDC 4225-83 / SGSC4696)

Sub-pathway: GMP from guanine
Step 1 of 1: Xanthine-guanine phosphoribosyltransferase, gene gpt (CKO_02958), UniProt A8AKQ0, EC 2.4.2.-, 2.4.2.22
  guanine + 5-phospho-alpha-D-ribose 1-diphosphate => GMP + diphosphate [RHEA:25424]
  xanthine + 5-phospho-alpha-D-ribose 1-diphosphate => XMP + diphosphate [RHEA:10800]
  hypoxanthine + 5-phospho-alpha-D-ribose 1-diphosphate => IMP + diphosphate [RHEA:17973]
  Cofactors: Mg(2+)
  Location: Cell inner membrane; Peripheral membrane protein
  Evidence for the pathway: by sequence model

Pathway: GMP biosynthesis via salvage pathway (purine metabolism) in Citrobacter koseri (strain ATCC BAA-895 / CDC 4225-83 / SGSC4696).
